MNXR120975: D-2-hydroxyacid dehydrogenase (NADP(+))

Reaction: (2R)-hydroxy-4-methylpentanoate (MNXM1106763) + NADP(+) (MNXM5) = H(+) (MNXM1) + 4-methyl-2-oxopentanoate (MNXM404) + NADPH (MNXM738702)
Mass and charge balanced.
EC numbers: 1.1.1; 1.1.1.272 (D-2-hydroxyacid dehydrogenase (NADP(+)))

The same reaction in each source database:
- MetaCyc RXN-17525: (R)-2-hydroxy-4-methylpentanoate + NADP+ <= 4-methyl-2-oxopentanoate + NADPH + H+
- Rhea 12873: (2R)-hydroxy-4-methylpentanoate + NADP(+) = 4-methyl-2-oxopentanoate + NADPH + H(+)
- SABIO-RK 9617: H+ + NADPH + 4-Methyl-2-oxopentanoate = NADP+ + D-2-Hydroxyisocaproate
- ModelSEED rxn47306: NADP + D-2-Hydroxyisocaproate = NADPH + H+ + 4MOP
